MNXR157665: Galactolipid galactosyltransferase(16:1(9Z)/16:0)

Reaction: 1,2-Diacyl-sn-glycerol(20:5(5Z,8Z,11Z,14Z,17Z)/16:3(6Z,9Z,12Z)) + Digalactosyl-diacylglycerol(16:1(9Z)/16:0) = 1,2-Diacyl-3-O-galactosyl-sn-glycerol(16:1(9Z)/16:0) + 1,2-Diacyl-3-O-galactosyl-sn-glycerol(20:5(5Z,8Z,11Z,14Z,17Z)/16:3(6Z,9Z,12Z))
Not balanced or not checked.
Compounds:
- 1,2-Diacyl-sn-glycerol(20:5(5Z,8Z,11Z,14Z,17Z)/16:3(6Z,9Z,12Z)) (MNXM1091566; biggM:12dgr205n3163n4)
- Digalactosyl-diacylglycerol(16:1(9Z)/16:0) (MNXM1092839; biggM:dgdg1619Z160)
- 1,2-Diacyl-3-O-galactosyl-sn-glycerol(16:1(9Z)/16:0) (MNXM1093366; biggM:mgdg1619Z160)
- 1,2-Diacyl-3-O-galactosyl-sn-glycerol(20:5(5Z,8Z,11Z,14Z,17Z)/16:3(6Z,9Z,12Z)) (MNXM1093380; biggM:mgdg205n3163n4)

The same reaction in each source database:
- BiGG GGGT_HDE_PALM_16_h (Galactolipid galactosyltransferase(16:1(9Z)/16:0)): Digalactosyl-diacylglycerol(16:1(9Z)/16:0) + 1,2-Diacyl-sn-glycerol(20:5(5Z,8Z,11Z,14Z,17Z)/16:3(6Z,9Z,12Z)) = 1,2-Diacyl-3-O-galactosyl-sn-glycerol(16:1(9Z)/16:0) + 1,2-Diacyl-3-O-galactosyl-sn-glycerol(20:5(5Z,8Z,11Z,14Z,17Z)/16:3(6Z,9Z,12Z))
